Reaction: NADP(+) (MNXM5) + 11-methyl-dodecanoyl-ACP (MNXM8010) = NADPH (MNXM738702) + 11-methyl-trans-dodec-2-enoyl-ACP (MNXM8011)
Not balanced or not checked.
Compounds:
- NADP(+) (MNXM5; chebi:58349), C21H25N7O17P3, charge -3, SMILES NC(=O)C1=CC=C[N+]([C@@H]2O[C@H](COP(=O)([O-])OP(=O)([O-])OC[C@H]3O[C@@H](N4C=NC5=C4N=CN=C5N)[C@H](OP(=O)([O-])[O-])[C@@H]3O)[C@@H](O)[C@H]2O)=C1
- 11-methyl-dodecanoyl-ACP (MNXM8010; seedM:cpd11536)
- NADPH (MNXM738702; chebi:57783), C21H26N7O17P3, charge -4, SMILES NC(=O)C1=CN([C@@H]2O[C@H](COP(=O)([O-])OP(=O)([O-])OC[C@H]3O[C@@H](N4C=NC5=C4N=CN=C5N)[C@H](OP(=O)([O-])[O-])[C@@H]3O)[C@@H](O)[C@H]2O)C=CC1
- 11-methyl-trans-dodec-2-enoyl-ACP (MNXM8011; seedM:cpd11535)

The same reaction in each source database:
- ModelSEED: NADPH + H+ + 11-methyl-trans-dodec-2-enoyl-ACP = NADP + 11-methyl-dodecanoyl-ACP

Names: 11-methyl-trans-dodec-2-enoyl-ACP:NADP+ oxidoreductase (A-specific)
EC numbers: 1.3.1.0
Source identifiers: ModelSEED rxn05399
MetaNetX MNXR134896
